Ortholog: sterile alpha motif domain-containing protein 1
KEGG ortholog K26266
Symbol: SAMD1

## Functional classification
- KEGG Orthology (KO) > Brite Hierarchies > Protein families: genetic information processing > Chromosome and associated proteins
- Chromosome and associated proteins > Eukaryotic type > Histone modification proteins > Polycomb repressive complex (PRC) and associated proteins > Other PRC associated proteins

## Genes in model organisms
- Homo sapiens (human): SAMD1
- Mus musculus (house mouse): Samd1
- Rattus norvegicus (rat): Samd1
- Danio rerio (zebrafish): samd1b, samd1a

## Cross-references
- GO: 0030169

## References
- Lees AM et al. Atherin: a newly identified, lesion-specific, LDL-binding protein in human atherosclerosis. Atherosclerosis 182:219-30 (2005) doi:10.1016/j.atherosclerosis.2005.01.041
